A biochemical reaction

## Equation
3beta-Hydroxy-9beta-pimara-7,15-diene-19,6beta-olide + NADP+ <=> Momilactone A + NADPH + H+

## Compounds
* NADPH (C00005, C21H30N7O17P3)
* NADP+ (C00006, C21H29N7O17P3)
* H+ (C00080, H)
* Momilactone A (C18015, C20H26O3)
* 3beta-Hydroxy-9beta-pimara-7,15-diene-19,6beta-olide (C18016, C20H28O3)

## Substrate-product pairs
* NADPH / NADP+ (RC00001)
* Momilactone A / 3beta-Hydroxy-9beta-pimara-7,15-diene-19,6beta-olide (RC00127)

## Pathways
* Diterpenoid biosynthesis (map00904)
* Biosynthesis of secondary metabolites (map01110)

This reaction is 3beta-hydroxy-9beta-pimara-7,15-diene-19,6beta-olide:NADP+ oxidoreductase.
KEGG reaction R08917

## Enzymes
* momilactone-A synthase (EC 1.1.1.295)

## Orthologs
* momilactone-A synthase (MAS, K13070)

## Comment
* NAD+ (more effective, see R08916)

## Cross-references
* RHEA: 25370
